A biochemical reaction

Equation:
Isopregnanolone + NADP+ <=> 5alpha-Pregnane-3,20-dione + NADPH + H+

Compounds:
* NADPH (C00005, C21H30N7O17P3)
* NADP+ (C00006, C21H29N7O17P3)
* H+ (C00080, H)
* 5alpha-Pregnane-3,20-dione (C03681, C21H32O2)
* Isopregnanolone (C15484, C21H34O2)

Substrate-product pairs:
* NADPH / NADP+ (RC00001)
* 5alpha-Pregnane-3,20-dione / Isopregnanolone (RC00144)

This reaction is 3beta-hydroxy-5alpha-steroid:NADP+ 3-oxidoreductase.
KEGG reaction R07138

Enzymes:
* 3beta-hydroxy-5alpha-steroid dehydrogenase (EC 1.1.1.278)

Cross-references:
* RHEA: 18140
